RAB35 (RAB35, member RAS oncogene family)
Signalling relations curated in SPIKE. Organism: Homo sapiens.

- Member of: Rab GTPases (family)
- Interacts with: GNPAT (IP) [PMID 16169070]; ACTB [PMID 19289122]; PTPRS (IP) [PMID 16169070]; IDH3B (IP) [PMID 16713569]; VHL (Y2H) [PMID 17145710]; ALK (Y2H) [PMID 17145710]; WDCP (Y2H) [PMID 16169070, 17145710]; CDC42 [PMID 19289122]; RAC1 [PMID 19289122]; TBPL1 (IP) [PMID 16169070]; CBR3 (IP) [PMID 16169070]